Pathway figure: Peripheral Blood Cell Gene Expression Diagnostic for Identifying Symptomatic Transthyretin Amyloidosis Patients: Male and Female Specific Signatures
Paper: PMC4997237
Candidate Homo sapiens genes, from OCR of the figure and alias matching: GRB2, ATM, GSN, EIF2A, RPL27A, RPL18, RPL15, ELF5, EIF5, RPL27, RPL4, RPL35, EIF3F, RPLP0, ELF4, RPS2, ELF3
